MNXR148468: perillyl-alcohol:NAD+ oxidoreductase

Reaction: NADH + H(+) + (4S)-perillyl aldehyde = (4S)-perillyl alcohol + NAD(+)
Mass and charge balanced.
Compounds:
- NADH (MNXM10; chebi:57945), C21H27N7O14P2, charge -2, SMILES NC(=O)C1=CN([C@@H]2O[C@H](COP(=O)([O-])OP(=O)([O-])OC[C@H]3O[C@@H](N4C=NC5=C4N=CN=C5N)[C@H](O)[C@@H]3O)[C@@H](O)[C@H]2O)C=CC1
- H(+) (MNXM1; mnx:PROTON), H, charge 1, SMILES [H+]
- (4S)-perillyl aldehyde (MNXM2149; metacycM:CPD-20030), C10H14O, charge 0, SMILES C=C(C)[C@@H]1CC=C(C=O)CC1
- (4S)-perillyl alcohol (MNXM731537; chebi:10782), C10H16O, charge 0, SMILES C=C(C)[C@@H]1CC=C(CO)CC1
- NAD(+) (MNXM8; chebi:57540), C21H26N7O14P2, charge -1, SMILES NC(=O)C1=CC=C[N+]([C@@H]2O[C@H](COP(=O)([O-])OP(=O)([O-])OC[C@H]3O[C@@H](N4C=NC5=C4N=CN=C5N)[C@H](O)[C@@H]3O)[C@@H](O)[C@H]2O)=C1
EC numbers: 1.1.1.144 (perillyl-alcohol dehydrogenase)

The same reaction in each source database:
- KEGG R03945 (perillyl-alcohol:NAD+ oxidoreductase): (-)-Perillyl alcohol + NAD+ <=> Perillyl aldehyde + NADH + H+
- MetaCyc RXN-20140: (S)-perillyl alcohol + NAD+ => (4S)-perillyl aldehyde + NADH + H+
- ModelSEED rxn02772 (Perillyl-alcohol:NAD+ oxidoreductase; R03945): NAD + Perillyl alcohol = NADH + H+ + Perillaldehyde
